Class: enzyme

Ligands:
- OTS964 (inhibitor, inhibition; pIC50 7.6; human; PMID 25338756)

Target: PDZ binding kinase
Family: TOPK family
Genes: human PBK; mouse Pbk; rat Pbk